# ARSA, arylsulfatase A (Macaca mulatta)

Lipid-related gene in the LIPID MAPS Proteome Database (LMP013828). Gene ID 716500. UniProt F7GAI3.

Alternate names: arylsulfatase A;
Map Location: chromosome:10
KEGG pathways: Lysosome; Sphingolipid metabolism
GO function: calcium ion binding (IEA); sulfuric ester hydrolase activity (IEA)
GO process: binding of sperm to zona pellucida (IEA)
GO component: extracellular vesicular exosome (IEA); integral component of membrane (IEA); plasma membrane (IEA)
Domains: Alkaline phosphatase-like, alpha/beta/alpha; Alkaline-phosphatase-like, core domain; Sulfatase; Sulfatase, conserved site